Targeting the Notch Signaling Pathway in Chronic Inflammatory Diseases
Targeting the Notch Signaling Pathway in Chronic Inflammatory Diseases. Panagiotis F. Christopoulos, et al. Front Immunol. 2021;12:668207. PMC8071949, F3

Therapeutic traits of mAbs for Notch interference. Notch interfering by mAbs is based on the therapeutic scaffold of immunoglobulin G (IgG, top left panel). The separate domains of IgG entail different capacities, linking antigen binding in the fragment variable (Fv) to the framework of fragment antigen binding (Fab) arms, which in turn are linked to the constant fragment crystallizable (Fc), containing effector molecule binding sites, via a disulphide-containing hinge. These domains constitute a modifiable scaffold and have been combined in various Notch-targeting moieties (top right panel) to create bispecific and T cell-based therapeutics. If incorporated into therapeutics, the IgG Fc facilitates binding to the neonatal Fc receptor (FcRn, bottom left panel), enabling cellular recycling and specific transcytosis. This may grant therapeutics a long circulatory half-life and affect their biodistribution. IgG Fc fragments may also engage Fcγ receptors and complement proteins (bottom right panel) to mark antigen-expressing cells for destruction via immune cells (antibody-dependent cellular cytotoxicity (ADCC) or phagocytosis (ADCP) or complement-mediated lysis (complement-dependent cytotoxicity, CDC). The figure was made in BioRender (https://biorender.com).
